MNXR153693: Glycerol-3-phosphate dehydrogenase (FAD), mitochondrial

Reaction: FADH2 [side 1] + 2 H(+) [side 2] + dihydroxyacetone phosphate [side 2] = FAD [side 1] + sn-glycerol 3-phosphate [side 2]
Mass and charge balanced. Transport between compartments.
EC numbers: 1.1.99.5 (Transferred entry: 1.1.5.3)

The same reaction in each source database:
- BiGG G3PD2m (Glycerol-3-phosphate dehydrogenase (FAD), mitochondrial): Dihydroxyacetone phosphate [cytosol] + Flavin adenine dinucleotide reduced [mitochondrion] = Glycerol 3-phosphate [cytosol] + Flavin adenine dinucleotide oxidized [mitochondrion]
- VMH G3PD2m: Flavin adenine dinucleotide oxidized [mitochondrion] + Glycerol 3-phosphate [cytosol] => Flavin adenine dinucleotide reduced [mitochondrion] + Dihydroxyacetone phosphate [cytosol]
